phaseollin biosynthesis

Organisms with evidence: Phaseolus vulgaris
Source: PlantCyc 17.0

Identifier: PWY-3042
Pathway class: Isoflavonoid Phytoalexin Biosynthesis; Isoflavonoid Biosynthesis
Part of: superpathway of pterocarpan biosynthesis (via daidzein)
Linked pathways: (6aR,11aR)-3,9-dihydroxypterocarpan -> (-)-glycinol biosynthesis
Expected taxonomic range: Fabaceae

Summary:
Phaseollin, one of the major phytoalexins in bean (Phaseolus vulgaris), belongs to the complex types of pterocarpans. Such compounds are characterized by side attachments involving cyclic or acyclic structures derived from dimethylallyl (prenyl) or geranyl groups. The biosynthesis of phaseollin parallels the biosynthesis of gluceollins, the prenylated pterocarpans in soybean (Glycine max). However, the last committed reaction in glyceollin biosynthesis, the dehydration and cyclization of the dimethylallyl intermediates (glyceollidin I and II) has been enzymatically clarified whereas the corresponding step in bean (phaseollidin to phaseollin) remains to be investigated. The limited distribution of prenyltransferases has resulted in a smaller number of plants being able to synthesize complex isoflavonoids. The prenylated pterocarpans are even restrictively distributed throughout the legumes. Phaseollin was the first antifungal isoflavonoid identified from bean and is believed to play an important role in host plant defense. It has been found that pterocarpans containing the prenyl substituent in the D-ring (phaseollidin, phaseollin) are the most effective feeding deterrents, hence efforts have been attempted to transfer prenyltransferase genes to important forage crops (e.g. white clover). It has been confirmed that prenylation occurred after the basic skeleton of pterocarpans (or other classes of isoflavonoids) has been constructed. As most of the enzymes involved in phytoalexin biosynthesis the prenyltransferase activity was significantly increased by biotic and abiotic elicitors (yeast extract, CuCl2 treatment). Bean cultivars resistant and susceptible to Colletotrichum lindemuthianum fungus showed different responses to CuCl2 treatment. Phaseollin production was significantly higher in the resistant cultivars than in the susceptible ones establishing a positive correlation between resistance and susceptibility to Colletotrichum lindemuthianum, the causing agent of anthrachnose disease in bean.

Steps:
1. (6aR,11aR)-3,9-dihydroxypterocarpan + prenyl pyrophosphate => (-)-phaseollidin + pyrophosphate (RXN-5111)
   enzyme: dimethylallylpyrophosphate: 3,9-dihydroxypterocarpan 10-dimethylallyl transferase [Phaseolus vulgaris], gene not recorded; inhibited by (-)-phaseollidin (competitive), (-)-phaseollin (competitive); located in endoplasmic reticulum
2. H+ + (-)-phaseollidin + NADPH + dioxygen => (-)-phaseollin + NADP+ + H2O (RXN-5112)
   no enzyme is linked to this step in the database
